# GPX7
Organism: Homo sapiens
Identifier: Q96SL4
Protein name: Protein peroxidase GPX7

Regulation collected from pathway and interaction resources:
1. Binding partners, no direction known: GET3 [HuRI, InnateDB, IntAct; PMID 25416956, 32296183]; SGTA [HPRD, HuRI, IntAct, SPIKE; PMID 16189514, 32296183, 16713569]; UBQLN4 [HPRD, SPIKE; PMID 16713569]

Intercellular roles and location: ecm, extracellular, intracellular, secreted, transmembrane